trichloromethanethiol (cpd25096) in ModelSEED biochemistry

formula CCl3S, charge -1, mass 150.0; SMILES [S-]C(Cl)(Cl)Cl; InChIKey ILSVYQNRDXIWLK-UHFFFAOYSA-M

Synonyms: trichloromethyl mercaptan

MetaCyc CPD-8211

Formed in:
- H2O + trichloromethylthioester of Cu:pyrimidine-2,6-bis(thiocarboxylate) <=> 2 H+ + Cl- + trichloromethanethiol + Cu:pyrimidine-2-thiocarboxylate, 6-carboxylate (rxn24893)
- H2O + Tetrachloromethane + Cu:PDTC <=> 2 H+ + Cl- + trichloromethanethiol + Cu:pyrimidine-2-thiocarboxylate, 6-carboxylate (rxn24900)
Consumed in:
- trichloromethanethiol <=> Cl- + carbon chlorosulfide (rxn24894)